Organism: Rauvolfia tetraphylla (Be still tree)

Member: 1,2-Dihydrovomilenine reductase, gene DHVR, UniProt A0A0U4BHM2, EC 1.3.1.73, 1.5.1.-
  (2R)-1,2-dihydrovomilenine + NADPH + 2 H(+) => 17-O-acetylnorajmaline + NADP(+) [RHEA:12320]
  vomilenine + NADPH + H(+) => (20S)-19,20-dihydrovomilenine + NADP(+) [RHEA:79635] PMID:26715562
  Cofactors: Zn(2+)
  Location: Cytoplasm
  Evidence for the pathway: experimental (PMID:26715562)

Pathway: ajmaline biosynthesis (alkaloid biosynthesis) in Rauvolfia tetraphylla (Be still tree).
